ACH1 (SGD:S000000111)
Organism: Saccharomyces cerevisiae S288C
Type: Gene Ontology causal activity model

Annotated activities:
- ACH1 has acetate CoA-transferase activity [direct assay: PMID 19298859]
- ACH1 has acetyl-CoA hydrolase activity [direct assay: PMID 12606555]
- ACH1 acts in acetate metabolic process [mutant phenotype: PMID 8841387]
Other statements:
- ACH1 (located in cytosol) [direct assay: PMID 11746603]
- ACH1 (located in mitochondrion) [high throughput direct assay: PMID 16823961]